Citric Acid
Danio rerio, Comparative Toxicogenomics Database, MeSH D019343

Interactions in context:
- RX3 gene mutant form results in increased abundance of Citric Acid (PMID 27941970)
- Lithium inhibits the reaction [SLC13A2 protein results in increased uptake of Citric Acid] (PMID 12826022)
- SLC13A2 protein results in increased uptake of Citric Acid (PMID 12826022)

Effects on cell and tissue processes:
- [Cadmium affects metabolic process] which results in increased abundance of Citric Acid, in Intestines (PMID 39288879)
